Schematic representation of the signaling pathway involving auxin, the HO/CO system, and NO during the adventitious rooting process in cucumber
The Heme Oxygenase/Carbon Monoxide System Is Involved in the Auxin-Induced Cucumber Adventitious Rooting Process. Wei Xuan, et al. Plant Physiol. 2008 Oct;148(2):881-893. PMC2556841, F9

Schematic representation of the signaling pathway involving auxin, the HO/CO system, and NO during the adventitious rooting process in cucumber. Basipetal transport of auxin induces a CO burst synthesized by HO in the basal region of hypocotyls, thus leading to adventitious root formation. This pathway might be mediated by the expression of DnaJ-1 and CDPK genes (question mark). Meanwhile, IAA triggers a local and transient generation of NO. This NO production might activate a CDPK-dependent transduction pathway, thus leading to adventitious rooting. Additionally, the possibility of cross talk between endogenous HO/CO and NO during adventitious rooting could not be ruled out. Dashed lines denote indirect or still undescribed pathways. T bars, Inhibition.
